# GalR/GalS - Enterobacteriales

Organism: Enterobacteriales
Source: RegPrecise 3
Regulator type: Transcription factor
Regulation mode: repressor (activator)
Genomes: Salmonella typhimurium LT2 (7 genes); Yersinia pestis KIM (5 genes); Erwinia carotovora subsp. atroseptica SCRI1043 (12 genes); Klebsiella pneumoniae subsp. pneumoniae MGH 78578 (17 genes); Citrobacter koseri ATCC BAA-895 (17 genes); Serratia proteamaculans 568 (9 genes); Enterobacter sp. 638 (17 genes); Edwardsiella tarda EIB202 (6 genes); Escherichia coli str. K-12 substr. MG1655 (14 genes); Proteus mirabilis HI4320 (6 genes); Erwinia amylovora ATCC 49946 (6 genes)
Most common sites: TTTTGTAATCGATTACTTTT, AAGTGTAAACGATTCCACTA, TAGTGTAAACGATTCCATTT, GGCTGTAACCGTTTCCATCC, TCATGAAAGCGGTTACATTC, CAGTGTAAACGATTACACCA

Regulated gene orthologs, most conserved first:
- galR (galactose operon repressor galR): 11 of 11 genomes (STM3011, y3183, ECA3172, KPN_03246, CKO_04211, Spro_3832, Ent638_3278, ETAE_2890, b2837, PMI1947, EAM_2770)
- galT (galactose-1-phosphate uridylyltransferase): 11 of 11 genomes (STM0775, y3044, ECA3171, KPN_00772, CKO_02377, Spro_1292, Ent638_1249, ETAE_2565, b0758, PMI1950, EAM_1197)
- galK (galactokinase): 11 of 11 genomes (STM0774, y3045, ECA3170, KPN_00771, CKO_02378, Spro_1291, Ent638_1248, ETAE_2566, b0757, PMI1949, EAM_1196)
- galM (galactose-1-epimerase (mutarotase)): 9 of 11 genomes (STM0773, KPN_00770, CKO_02379, Spro_1290, Ent638_1247, ETAE_2567, b0756, PMI1948, EAM_1195)
- galP (galactose transporter): 8 of 11 genomes (STM3091, KPN_03376, CKO_04318, Spro_1160, Ent638_3347, ETAE_2966, b2943, EAM_2827)
- galE (UDP-galactose-4-epimerase): 8 of 11 genomes (STM0776, y3043, KPN_00773, CKO_02376, Ent638_1250, ETAE_2564, b0759, PMI1951)
- galS (galactose operon repressor galS): 7 of 11 genomes (STM2191, KPN_02589, CKO_00640, Spro_1562, Ent638_2751, b2151, EAM_2208)
- mglB (beta-methylgalactoside ABC transporter, periplasmic binding protein): 6 of 11 genomes (y2662, KPN_02588, CKO_00641, Spro_1563, Ent638_2750, b2150)
- mglA (beta-methylgalactoside ABC transporter, ATP-binding protein): 5 of 11 genomes (KPN_02587, CKO_00642, Spro_1564, Ent638_2749, b2149)
- mglC (beta-methylgalactoside ABC transporter, inner membrane component): 5 of 11 genomes (KPN_02586, CKO_00643, Spro_1565, Ent638_2748, b2148)
- ECA1400 (putative nucleoside H+ symporter): 4 of 11 genomes (ECA1400, KPN_00538, CKO_02603, Ent638_1060)
- ECA1399 (putative xylose isomerase-like TIM barrel): 4 of 11 genomes (ECA1399, KPN_00539, CKO_02602, Ent638_1061)
- ECA1398 (putative NADH-dependent dehydrogenase): 4 of 11 genomes (ECA1398, KPN_00540, CKO_02601, Ent638_1062)
- ytfQ (periplasmic binding protein/LacI transcriptional regulator): 4 of 11 genomes (KPN_04622, CKO_03603, Ent638_0412, b4227)
- ytfR (putative sugar transport protein (ABC superfamily, atp_bind)): 4 of 11 genomes (KPN_04623, CKO_03602, Ent638_0413, b4485)
- ytfT (putative sugar transport protein (ABC superfamily, membrane)): 4 of 11 genomes (KPN_04624, CKO_03601, Ent638_0414, b4230)
- yjfF (inner membrane ABC transporter permease protein): 4 of 11 genomes (KPN_04625, CKO_03600, Ent638_0415, b4231)
- ganE (oligogalactan ABC transporter, substrate-binding periplasmic protein): 1 of 11 genomes (ECA3175)
- ganF (oligogalactan ABC transporter, permease protein): 1 of 11 genomes (ECA3176)
- ganG (oligogalactan ABC transporter, permease protein): 1 of 11 genomes (ECA3177)
- ganA (galactanase): 1 of 11 genomes (ECA3178)
- lacA (beta-galactosidase): 1 of 11 genomes (ECA3179)
- ganK (oligogalactan ABC transporter, ATP-binding protein): 1 of 11 genomes (ECA3174)
- sglT (predicted sodium/galactose cotransporter): 1 of 11 genomes (PMI1946)

Biological process: Galactose utilization
Effector: Galactose
Regulator family: LacI
